Organism: Petrotoga mobilis (strain DSM 10674 / SJ95)

Sub-pathway: (S)-lactate from pyruvate
Step 1 of 1: L-lactate dehydrogenase, gene ldh (Pmob_1893), UniProt A9BGZ9, EC 1.1.1.27
  (S)-lactate + NAD(+) = pyruvate + NADH + H(+) [RHEA:23444]
  Regulation: Allosterically activated by fructose 1,6-bisphosphate (FBP).
  Location: Cytoplasm
  Function: Catalyzes the conversion of lactate to pyruvate.
  Evidence for the pathway: by sequence model

Pathway: pyruvate fermentation to lactate (fermentation) in Petrotoga mobilis (strain DSM 10674 / SJ95).
